# solute carrier family 5 (sodium/glucose cotransporter), member 1
KEGG ortholog K14158
Symbol: SLC5A1, SGLT1

[Pathways]
* Carbohydrate digestion and absorption (map04973)
* Bile secretion (map04976)
* Mineral absorption (map04978)

[Diseases]
* Congenital glucose-galactose malabsorption (H01261)

[Functional classification]
* KEGG Orthology (KO) > Brite Hierarchies > Protein families: signaling and cellular processes > Transporters
* KEGG Orthology (KO) > Brite Hierarchies > Protein families: signaling and cellular processes > Exosome
* Transporters > Solute carrier family (SLC) > SLC5: Sodium glucose cotransporter
* Exosome > Exosomal proteins > Exosomal proteins of other body fluids (saliva and urine)

[Genes in model organisms]
* Homo sapiens (human): SLC5A1
* Mus musculus (house mouse): Slc5a1, Gm5134
* Rattus norvegicus (rat): Slc5a1, Slc5a1l1
* Danio rerio (zebrafish): slc5a1

[Cross-references]
* GO: 0005412
* TC: 2.A.21.3.1

[References]
* Hediger MA et al. Homology of the human intestinal Na+/glucose and Escherichia coli Na+/proline cotransporters. Proc Natl Acad Sci U S A 86:5748-52 (1989) PMID:2490366
* Zhao FQ and Keating AF. Functional properties and genomics of glucose transporters. Curr Genomics 8:113-28 (2007) doi:10.2174/138920207780368187
* Wood IS and Trayhurn P. Glucose transporters (GLUT and SGLT): expanded families of sugar transport proteins. Br J Nutr 89:3-9 (2003) doi:10.1079/BJN2002763
